MNXR189578: Malonyl-CoA(4-) exchange

Reaction: malonyl-CoA (MNXM1106093) [side 1] = malonyl-CoA (MNXM1106093) [side 2]
Mass and charge balanced. Transport between compartments.
Compounds:
- malonyl-CoA (MNXM1106093; chebi:57384), C24H33N7O19P3S, charge -5, SMILES CC(C)(COP(=O)([O-])OP(=O)([O-])OC[C@H]1O[C@@H](N2C=NC3=C2N=CN=C3N)[C@H](O)[C@@H]1OP(=O)([O-])[O-])[C@@H](O)C(=O)NCCC(=O)NCCSC(=O)CC(=O)[O-]

The same reaction in each source database:
- BiGG EX_malcoa_e (Malonyl-CoA(4-) exchange): Malonyl CoA C24H33N7O19P3S [model boundary] = Malonyl CoA C24H33N7O19P3S [extracellular]
- ModelSEED rxn32282 (TR_met957_c_v): Malonyl-CoA [inside] = Malonyl-CoA [outside]
- ModelSEED rxn32285 (TR_met957_c_x): Malonyl-CoA [inside] = Malonyl-CoA [outside]
- ModelSEED rxn32286 (TR_met957_c_r): Malonyl-CoA [inside] = Malonyl-CoA [outside]
- ModelSEED rxn32288 (TR_met957_c_p): Malonyl-CoA [inside] = Malonyl-CoA [outside]
